EC 3.4.24.56: insulysin (BRENDA) (part 6 of 10)
Reaction: Degradation of insulin, glucagon and other polypeptides. No action on proteins
Application in Homo sapiens: medicine (substrate amyloid beta-protein is an essential factor in the pathogenesis of Alzheimer's disease) [Chesneau 2000]; medicine (stimulation of enzyme activity can provide a useful therapeutic approach in treatment of diseases caused by amyloidosis, like Alzheimer's disease, type2 non-insulin-dependent diabetes and the spongiform encephalopathies such as Creutzfeldt-Jakob disease) [Kurochkin 2001]; medicine (in isolated brain microvessels from patients with Alzheimers disease with cerebral amyloid angiopathy enzyme protein level is up to 44% increased, but enzyme activity is significantly reduced) [Morelli 2005]; medicine (enzyme is a cellular receptor for both cell-free and cell-associated Varicella-zoster virus. Enzyme interacts with Varicella-zoster virus glycoprotein E through its extracellular domain. Downregulation of enzyme by siRNA, or blocking with antibody inhibited Varicella-zoster infection. Transfection of cell lines impaired for infection with a plasmid expressing human enzyme results in increased entry and increased infection by Varicella-zoster virus) [Li 2006b]; medicine (in patients with diabetes, the degradation of insulin by wound fluid correlates with glucose control, patients with worse outcomes have higher wound fluid insulin degradation. Reduction of enzyme activity in the wound fluid as potential therapeutic target) [Duckworth 2004]; medicine (in patients with V97L mutation of presenilin 1, insulysin activity on the plasma membranes is reduction concomitantly with increased levels of extracellular and intracellular amyloid beta42. In the presenilin 1 V97L mutant-transfected SH-SY5Y cell line, increase of intracellular amyloid beta42 is associated with decreased expression and activity of insulysin in the cytosol and endoplasmic reticulum) [Qin 2008]; analysis (immunocapture-based assay that uses the fluorogenic peptide substrate (7-methoxycoumarin-4-yl)acetyl-RPPGFSAFK-2,4-dinitrophenyl and allows the specific measurement of insulin-degrading enzyme activity in brain tissue homogenates. The fluorogenic substrate can be cleaved by a number of enzymes including neprilysin endothelin-converting enzyme-1 and angiotensin-converting enzyme, as well as IDE. Discrimination between these individual enzymes is not readily achieved in tissue homogenates, even in the presence of selective inhibitors and pH conditions. Immunocapture with antibody to the inactive domain of IDE prior to the addition of fluorogenic substrate allows sensitive, linear at 156-2500 ng/ml, and specific measurement of IDE activity and negligible cross-reactivity with neprilysin, endothelin-converting enzyme-1 or angiotensin-converting enzyme) [Miners 2008]
Application in Homo sapiens: medicine (study on cortical expression of insulysin and neprilysin in sporadic and familial Alzheimer's disease samples carrying the E280A presenilin-1 missense mutation. Insulysin is linked with aggregated amyloid beta40 isoform while neprilysin negatively correlates with amyloid angiopathy. Neprilysin, but not insulysin, is over-expressed in dystrophic neurites, both proteases are immunoreactive in activated astrocytes but not in microglia and insulysin is the only one detected in astrocytes of white matter from familial alzheimer's disease cases) [Dorfman 2010]; medicine (beta-site amyloid precursor protein-cleaving enzyme BACE2 overexpression in cultured cells lowers net amyloid beta levels to a greater extent than multiple, well-established amyloid beta-degrading proteases, including neprilysin and endothelinconverting enzyme-1, while showing comparable effectiveness to insulin degrading enzyme) [Abdul-Hay 2012]; medicine (therapeutic and/or preventative approaches combining resveratrol and insulin-degrading enzyme may hold promise for sporadic Alzheimer's disease) [Krasinski 2018]; medicine (the enzyme modulates blood glucose levels by cleaving insulin, a hormone that promotes glucose clearance. It also degrades glucagon, a hormone that elevates glucose levels and opposes the effect of insulin. Insulin-degrading enzyme inhibitors to treat diabetes, therefore, should prevent insulin-degrading enzyme-mediated insulin degradation, but not glucagon degradation. Using a high-throughput screen for non-active-site ligands, potent and highly specific small-molecule inhibitors are discovered that alter substrate selectivity of insulin-degrading enzyme. X-ray co-crystal structures, including an insulin-degrading enzyme-ligand-glucagon ternary complex, reveal substrate-dependent interactions that enable these inhibitors to potently block insulin binding while allowing glucagon cleavage, even at saturating inhibitor concentrations) [Maianti 2019]
Names used in Homo sapiens: EC 3.4.22.11 (formerly) [Chesneau 2000]; IDE [Chesneau 2000, Kurochkin 2001, Fawcett 2007, Hersh 2006, Hwang 2007, Jee 2007, Radulescu 2007, Im 2007, Kim 2007, Bernstein 2008, Grasso 2007, Vepsaelaeinen 2007, Li 2007, Qiu 2006, Zhao 2007, Marlowe 2006, Du 2009, Radulescu 2010, Bora 2010a, Zuo 2009, Wang 2009, Amata 2009, Manolopoulou 2009, Ralat 2009, Guo 2010]; IDE [Bernstein 2009, Lu 2009, Cabrol 2009, Carrasquillo 2010, Zhang 2010, Hulse 2009, Song 2011, Ralat 2011a, Bora 2010b, Ralat 2011b, Kummer 2012, Grasso 2015a, Charton 2014, Tundo 2013, McCord 2013, Kurochkin 2017, Stefanidis 2018, Hubin 2016, Ivancic 2018, Durham 2015, Maianti 2019]; Insulin-degrading enzyme [Chesneau 2000, Kurochkin 2001, Fawcett 2007, Hwang 2007, Jee 2007, Radulescu 2007, Im 2007, Kim 2007, Bernstein 2008, Vepsaelaeinen 2007, Li 2007, Qiu 2006, Marlowe 2006, Du 2009, Radulescu 2010, Wang 2009, Amata 2009, Manolopoulou 2009, Ralat 2009, Guo 2010, Bernstein 2009, Lu 2009, Cabrol 2009, Carrasquillo 2010, Zhang 2010]; Insulin-degrading enzyme [Hulse 2009, Song 2011, Ralat 2011a, Grasso 2015a, Charton 2014, Tundo 2013, McCord 2013, Krasinski 2018, Sharma 2015, Kurochkin 2017, Stefanidis 2018, Hubin 2016, Ivancic 2018, Zhang 2018, Durham 2015, Maianti 2019]; ADE [Kurochkin 2001]; amyloid degrading enzyme [Kurochkin 2001]; gamma-endorphin-generating enzyme [Kurochkin 2001]; Insulinase [Kurochkin 2001, Bernstein 2009, Hulse 2009]; insulin degrading enzyme [Hersh 2006, Grasso 2007, Zhao 2007, Bora 2010a, Zuo 2009, Grasso 2015b]; the enzyme belongs to the inverzincin family [Radulescu 2007]; IDE belongs to the protease M16A subfamily [Amata 2009]; IDE belongs to the family of cryptidases [Hulse 2009]; Insulysin [Bora 2010b, Ralat 2011b, Kummer 2012]; pitrilysin metallopeptidase 1 [Smith-Carpenter 2018]; Pitrm1 [Smith-Carpenter 2018]

References:
[Chesneau 2000] Chesneau, V.; Vekrellis, K.; Rosner, M.R.; Selkoe, D.J. Purified recombinant insulin-degrading enzyme degrades amyloid beta-protein but does not promote its oligomerization (2000), Biochem. J., 351, 509-516.
[Kurochkin 2001] Kurochkin, I.V. Insulin-degrading enzyme: embarking on amyloid destruction (2001), Trends Biochem. Sci., 26, 421-425.
[Morelli 2005] Morelli, L.; Llovera, R.E.; Alonso, L.G.; Frangione, B.; de Prat-Gay, G.; Ghiso, J.; Castano, E.M. Insulin-degrading enzyme degrades amyloid peptides associated with British and Danish familial dementia (2005), Biochem. Biophys. Res. Commun., 332, 808-816.
[Li 2006b] Li, Q.; Ali, M.A.; Cohen, J.I. Insulin degrading enzyme is a cellular receptor mediating Varicella-zoster virus infection and cell-to-cell spread (2006), Cell, 127, 305-316.
[Duckworth 2004] Duckworth, W.C.; Fawcett, J.; Reddy, S.; Page, J.C. Insulin-degrading activity in wound fluid (2004), J. Clin. Endocrinol. Metab., 89, 847-851.
[Fawcett 2007] Fawcett, J.; Permana, P.A.; Levy, J.L.; Duckworth, W.C. Regulation of protein degradation by insulin-degrading enzyme: analysis by small interfering RNA-mediated gene silencing (2007), Arch. Biochem. Biophys., 468, 128-133.
[Hersh 2006] Hersh, L.B. The insulysin (insulin degrading enzyme) enigma (2006), Cell. Mol. Life Sci., 63, 2432-2434.
[Hwang 2007] Hwang, D.Y.; Seo, S.; Kim, Y.; Kim, C.; Shim, S.; Jee, S.; Lee, S.; Sin, J.; Cho, J.; Kang, B.; Jang, I.; Cho, J. Significant change in insulin production, glucose tolerance and ER stress signaling in transgenic mice coexpressing insulin-siRNA and human IDE (2007), Int. J. Mol. Med., 19, 65-73.
[Jee 2007] Jee, S.; Hwang, D.; Seo, S.; Kim, Y.; Kim, C.; Kim, B.; Shim, S.; Lee, S.; Sin, J.; Bae, C.; Lee, B.; Jang, M.; Kim, M.; Yim, S.; Jang, I.; Cho, J.; Chae, K. Microarray analysis of insulin-regulated gene expression in the liver: the use of transgenic mice co-expressing insulin-siRNA and human IDE as an animal model (2007), Int. J. Mol. Med., 20, 829-835.
[Radulescu 2007] Radulescu, R.T.; Hufnagel, C.; Luppa, P.; Hellebrand, H.; Kuo, W.L.; Rosner, M.R.; Harbeck, N.; Giersig, C.; Meindl, A.; Schmitt, M.; Weirich, G. Immunohistochemical demonstration of the zinc metalloprotease insulin-degrading enzyme in normal and malignant human breast: correlation with tissue insulin levels (2007), Int. J. Oncol., 30, 73-80.
[Im 2007] Im, H.; Manolopoulou, M.; Malito, E.; Shen, Y.; Zhao, J.; Neant-Fery, M.; Sun, C.Y.; Meredith, S.C.; Sisodia, S.S.; Leissring, M.A.; Tang, W.J. Structure of substrate-free human insulin-degrading enzyme (IDE) and biophysical analysis of ATP-induced conformational switch of IDE (2007), J. Biol. Chem., 282, 25453-25463.
[Kim 2007] Kim, M.; Hersh, L.B.; Leissring, M.A.; Ingelsson, M.; Matsui, T.; Farris, W.; Lu, A.; Hyman, B.T.; Selkoe, D.J.; Bertram, L.; Tanzi, R.E. Decreased catalytic activity of the insulin-degrading enzyme in chromosome 10-linked Alzheimer disease families (2007), J. Biol. Chem., 282, 7825-7832.
[Bernstein 2008] Bernstein, H.G.; Lendeckel, U.; Bukowska, A.; Ansorge, S.; Ernst, T.; Stauch, R.; Truebner, K.; Steiner, J.; Dobrowolny, H.; Bogerts, B. Regional and cellular distribution patterns of insulin-degrading enzyme in the adult human brain and pituitary (2008), J. Chem. Neuroanat., 35, 216-224.
[Grasso 2007] Grasso, G.; Rizzarelli, E.; Spoto, G. AP/MALDI-MS complete characterization of the proteolytic fragments produced by the interaction of insulin degrading enzyme with bovine insulin (2007), J. Mass Spectrom., 42, 1590-1598.
[Vepsaelaeinen 2007] Vepsaelaeinen, S.; Parkinson, M.; Helisalmi, S.; Mannermaa, A.; Soininen, H.; Tanzi, R.E.; Bertram, L.; Hiltunen, M. Insulin-degrading enzyme is genetically associated with Alzheimers disease in the Finnish population (2007), J. Med. Genet., 44, 606-608.
[Li 2007] Li, Q.; Krogmann, T.; Ali, M.A.; Tang, W.J.; Cohen, J.I. The amino terminus of varicella-zoster virus (VZV) glycoprotein E is required for binding to insulin-degrading enzyme, a VZV receptor (2007), J. Virol., 81, 8525-8532.
[Qiu 2006] Qiu, W.Q.; Folstein, M.F. Insulin, insulin-degrading enzyme and amyloid beta-peptide in Alzheimers disease: review and hypothesis (2006), Neurobiol. Aging, 27, 190-198.
[Zhao 2007] Zhao, Z.; Xiang, Z.; Haroutunian, V.; Buxbaum, J.D.; Stetka, B.; Pasinetti, G.M. Insulin degrading enzyme activity selectively decreases in the hippocampal formation of cases at high risk to develop Alzheimers disease (2007), Neurobiol. Aging, 28, 824-830.
[Marlowe 2006] Marlowe, L.; Peila, R.; Benke, K.S.; Hardy, J.; White, L.R.; Launer, L.J.; Myers, A. Insulin-degrading enzyme haplotypes affect insulin levels but not dementia risk (2006), Neurodegener. Dis., 3, 320-326.
[Qin 2008] Qin, W.; Jia, J. Down-regulation of insulin-degrading enzyme by presenilin 1 V97L mutant potentially underlies increased levels of amyloid beta 42 (2008), Eur. J. Neurosci., 27, 2425-2432.
[Miners 2008] Miners, J.S.; Kehoe, P.G.; Love, S. Immunocapture-based fluorometric assay for the measurement of insulin-degrading enzyme activity in brain tissue homogenates (2008), J. Neurosci. Methods, 169, 177-181.
[Dorfman 2010] Dorfman, V.B.; Pasquini, L.; Riudavets, M.; Lopez-Costa, J.J.; Villegas, A.; Troncoso, J.C.; Lopera, F.; Castano, E.M.; Morelli, L. Differential cerebral deposition of IDE and NEP in sporadic and familial Alzheimer's disease (2010), Neurobiol. Aging, 31, 1743-1757.
[Du 2009] Du, J.; Zhang, L.; Liu, S.; Zhang, C.; Huang, X.; Li, J.; Zhao, N.; Wang, Z. PPARgamma transcriptionally regulates the expression of insulin-degrading enzyme in primary neurons (2009), Biochem. Biophys. Res. Commun., 383, 485-490.
[Radulescu 2010] Radulescu, R.T.; Duckworth, W.C.; Levy, J.L.; Fawcett, J. Retinoblastoma protein co-purifies with proteasomal insulin-degrading enzyme: implications for cell proliferation control (2010), Biochem. Biophys. Res. Commun., 395, 196-199.
[Bora 2010a] Bora, R.P.; Prabhakar, R. Elucidation of interactions of Alzheimer amyloid beta peptides (Abeta40 and Abeta42) with insulin degrading enzyme: a molecular dynamics study (2010), Biochemistry, 49, 3947-3956.
[Zuo 2009] Zuo, X.; Jia, J. Promoter polymorphisms which modulate insulin degrading enzyme expression may increase susceptibility to Alzheimer's disease (2009), Brain Res., 1249, 1-8.
[Wang 2009] Wang, R.; Wang, S.; Malter, J.S.; Wang, D.S. Effects of 4-hydroxy-nonenal and Amyloid-beta on expression and activity of endothelin converting enzyme and insulin degrading enzyme in SH-SY5Y cells (2009), J. Alzheimers Dis., 17, 489-501.
[Amata 2009] Amata, O.; Marino, T.; Russo, N.; Toscano, M. Human insulin-degrading enzyme working mechanism (2009), J. Am. Chem. Soc., 131, 14804-14811.
[Manolopoulou 2009] Manolopoulou, M.; Guo, Q.; Malito, E.; Schilling, A.B.; Tang, W.J. Molecular basis of catalytic chamber-assisted unfolding and cleavage of human insulin by human insulin-degrading enzyme (2009), J. Biol. Chem., 284, 14177-14188.
[Ralat 2009] Ralat, L.A.; Ren, M.; Schilling, A.B.; Tang, W.J. Protective role of Cys-178 against the inactivation and oligomerization of human insulin-degrading enzyme by oxidation and nitrosylation (2009), J. Biol. Chem., 284, 34005-34018.
[Guo 2010] Guo, Q.; Manolopoulou, M.; Bian, Y.; Schilling, A.B.; Tang, W.J. Molecular basis for the recognition and cleavages of IGF-II, TGF-alpha, and amylin by human insulin-degrading enzyme (2010), J. Mol. Biol., 395, 430-443.
[Bernstein 2009] Bernstein, H.G.; Ernst, T.; Lendeckel, U.; Bukowska, A.; Ansorge, S.; Stauch, R.; Have, S.T.; Steiner, J.; Dobrowolny, H.; Bogerts, B. Reduced neuronal expression of insulin-degrading enzyme in the dorsolateral prefrontal cortex of patients with haloperidol-treated, chronic schizophrenia (2009), J. Psychiatr. Res., 43, 1095-1105.
[Lu 2009] Lu, X.; Huang, Y.; Liu, Y.; Wu, X.; Shi, X. Variants in the insulin-degrading enzyme gene are associated with metabolic syndrome in Chinese elders (2009), Metab. Clin. Exp., 58, 1465-1469.
[Cabrol 2009] Cabrol, C.; Huzarska, M.A.; Dinolfo, C.; Rodriguez, M.C.; Reinstatler, L.; Ni, J.; Yeh, L.A.; Cuny, G.D.; Stein, R.L.; Selkoe, D.J.; Leissring, M.A. Small-molecule activators of insulin-degrading enzyme discovered through high-throughput compound screening (2009), PLoS ONE, 4, e5274.
[Carrasquillo 2010] Carrasquillo, M.M.; Belbin, O.; Zou, F.; Allen, M.; Ertekin-Taner, N.; Ansari, M.; Wilcox, S.L.; Kashino, M.R.; Ma, L.; Younkin, L.H.; Younkin, S.G.; Younkin, C.S.; Dincman, T.A.; Howard, M.E.; Howell, C.C.; Stanton, C.M.; Watson, C.M.; Crump, M.; Vitart, V.; Hayward, C.; Hastie, N.D.; Rudan, I.; Campbell, H.; , P. Concordant association of insulin degrading enzyme gene (IDE) variants with IDE mRNA, Abeta, and Alzheimers disease (2010), PLoS ONE, 5, e8764.
[Zhang 2010] Zhang, W.J.; Luo, X.; Guo, Z.Y. In vitro degradation of insulin-like peptide 3 by insulin-degrading enzyme (2010), Protein J., 29, 93-98.
[Hulse 2009] Hulse, R.E.; Ralat, L.A.; Wei-Jen, T. Structure, function, and regulation of insulin-degrading enzyme (2009), Vitam. Horm., 80, 635-648.
[Song 2011] Song, E.; Rodgers, D.; Hersh, L. Mixed dimers of insulin-degrading enzyme reveal a cis activation mechanism (2011), J. Biol. Chem., 286, 13853-13858.
[Ralat 2011a] Ralat, L.A.; Guo, Q.; Ren, M.; Funke, T.; Dickey, D.M.; Potter, L.R.; Tang, W.J. Insulin-degrading enzyme modulates the natriuretic peptide-mediated signaling response (2011), J. Biol. Chem., 286, 4670-4679.
[Bora 2010b] Bora, R.; Ozbil, M.; Prabhakar, R. Elucidation of insulin degrading enzyme catalyzed site specific hydrolytic cleavage of amyloid beta peptide: A comparative density functional theory study (2010), J. Biol. Inorg. Chem., 15, 485-495.
[Ralat 2011b] Ralat, L.A.; Kalas, V.; Zheng, Z.; Goldman, R.D.; Sosnick, T.R.; Tang, W.J. Ubiquitin is a novel substrate for human insulin-degrading enzyme (2011), J. Mol. Biol., 406, 454-466.
[Kummer 2012] Kummer, M.P.; Huelsmann, C.; Hermes, M.; Axt, D.; Heneka, M.T. Nitric Oxide Decreases the Enzymatic Activity of Insulin Degrading Enzyme in APP/PS1 Mice (2012), J. Neuroimmune Pharmacol., 7, 165-172.
[Grasso 2015a] Grasso, G.; Satriano, C.; Milardi, D. A neglected modulator of insulin-degrading enzyme activity and conformation: The pH (2015), Biophys. Chem., 203-204, 33-40.
[Charton 2014] Charton, J.; Gauriot, M.; Totobenazara, J.; Hennuyer, N.; Dumont, J.; Bosc, D.; Marechal, X.; Elbakali, J.; Herledan, A.; Wen, X.; Ronco, C.; Gras-Masse, H.; Heninot, A.; Pottiez, V.; Landry, V.; Staels, B.; Liang, W.; Leroux, F.; Tang, W.; Deprez, B.; De Structure-activity relationships of imidazole-derived 2-[N -carbamoylmethyl-alkylamino]acetic acids, dual binders of human insulin-degrading enzyme (2014), Eur. J. Med. Chem., 90, 547-567.
[Tundo 2013] Tundo, G.; Sbardella, D.; Ciaccio, C.; Bianculli, A.; Orlandi, A.; Desimio, M.; Arcuri, G.; Coletta, M.; Marini, S. Insulin-degrading enzyme (IDE): A novel heat shock-like protein (2013), J. Biol. Chem., 288, 2281-2289.
[Abdul-Hay 2012] Abdul-Hay, S.O.; Sahara, T.; McBride, M.; Kang, D.; Leissring, M.A. Identification of BACE2 as an avid beta-amyloid-degrading protease (2012), Mol. Neurodegener., 7, 46.
[McCord 2013] McCord, L.; Liang, W.; Dowdell, E.; Kalas, V.; Hoey, R.; Koide, A.; Koide, S.; Tang, W. Conformational states and recognition of amyloidogenic peptides of human insulin-degrading enzyme (2013), Proc. Natl. Acad. Sci. USA, 110, 13827-13832.
[Krasinski 2018] Krasinski, C.A.; Ivancic, V.A.; Zheng, Q.; Spratt, D.E.; Lazo, N.D. Resveratrol sustains insulin-degrading enzyme activity toward Abeta42 (2018), ACS Omega, 3, 13275-13282 .
[Sharma 2015] Sharma, S.K.; Chorell, E.; Wittung-Stafshede, P. Insulin-degrading enzyme is activated by the C-terminus of alpha-synuclein (2015), Biochem. Biophys. Res. Commun., 466, 192-195 .
[Kurochkin 2017] Kurochkin, I.V.; Guarnera, E.; Wong, J.H.; Eisenhaber, F.; Berezovsky, I.N. Toward allosterically increased catalytic activity of insulin-degrading enzyme against amyloid peptides (2017), Biochemistry, 56, 228-239 .
[Stefanidis 2018] Stefanidis, L.; Fusco, N.D.; Cooper, S.E.; Smith-Carpenter, J.E.; Alper, B.J. Molecular determinants of substrate specificity in human insulin-degrading enzyme (2018), Biochemistry, 57, 4903-4914 .
[Hubin 2016] Hubin, E.; Cioffi, F.; Rozenski, J.; van Nuland, N.A.; Broersen, K. Characterization of insulin-degrading enzyme-mediated cleavage of Abeta in distinct aggregation states (2016), Biochim. Biophys. Acta, 1860, 1281-1290 .
[Ivancic 2018] Ivancic, V.A.; Krasinski, C.A.; Zheng, Q.; Meservier, R.J.; Spratt, D.E.; Lazo, N.D. Enzyme kinetics from circular dichroism of insulin reveals mechanistic insights into the regulation of insulin-degrading enzyme (2018), Biosci. Rep., 38, BSR20181416 .
[Grasso 2015b] Grasso, G.; Lanza, V.; Malgieri, G.; Fattorusso, R.; Pietropaolo, A.; Rizzarelli, E.; Milardi, D. The insulin degrading enzyme activates ubiquitin and promotes the formation of K48 and K63 diubiquitin (2015), Chem. Commun. (Camb.), 51, 15724-15727 .
[Zhang 2018] Zhang, H.; Liu, D.; Huang, H.; Zhao, Y.; Zhou, H. Characteristics of insulin-degrading enzyme in Alzheimers Disease a meta-analysis (2018), Curr. Alzheimer Res., 15, 610-617 .
[Durham 2015] Durham, T.B.; Toth, J.L.; Klimkowski, V.J.; Cao, J.X.; Siesky, A.M.; Alexander-Chacko, J.; Wu, G.Y.; Dixon, J.T.; McGee, J.E.; Wang, Y.; Guo, S.Y.; Cavitt, R.N.; Schindler, J.; Thibodeaux, S.J.; Calvert, N.A.; Coghlan, M.J.; Sindelar, D.K.; Christe, M.; Kiselyov, V.V.; Michael, M.D.; Sloop, K.W. Dual exosite-binding inhibitors of insulin-degrading enzyme challenge its role as the primary mediator of insulin clearance in vivo (2015), J. Biol. Chem., 290, 20044-20059 .
[Maianti 2019] Maianti, J.P.; Tan, G.A.; Vetere, A.; Welsh, A.J.; Wagner, B.K.; Seeliger, M.A.; Liu, D.R. Substrate-selective inhibitors that reprogram the activity of insulin-degrading enzyme (2019), Nat. Chem. Biol., 15, 565-574 .
[Smith-Carpenter 2018] Smith-Carpenter, J.E.; Alper, B.J. Functional requirement for human pitrilysin metallopeptidase 1 arginine 183, mutated in amyloidogenic neuropathy (2018), Protein Sci., 27, 861-873 .